EC 1.3.1.3: DELTA4-3-oxosteroid 5beta-reductase (BRENDA) (part 2 of 2)
Reaction: 17,21-dihydroxy-5beta-pregnane-3,11,20-trione + NADP+ = cortisone + NADPH + H+

Drury, J.E.; Mindnich, R.; Penning, T.M. Characterization of disease-related 5beta-reductase (AKR1D1) mutations reveals their potential to cause bile acid deficiency (2010), J. Biol. Chem., 285, 24529-24537.
Organisms: Homo sapiens
Protein: AKR1D1 (P51857)
Natural substrates and products: cortisone + NADPH + H+ -> 17,21-dihydroxy-5beta-pregnane-3,11,20-trione + NADP+; testosterone + NADPH + H+ -> (5beta,17beta)-17-hydroxyandrostan-3-one + NADP+
Substrates and products: the enzyme catalyzes stereo-specifically reduces the DELTA4 double bond in 3-keto steroids and sterols to yield the 5beta-hydrogenated product
Cofactors: NADPH
Inhibitors (-): testosterone (substrate inhibition; substrate inhibition of the wild-type enzyme)
Ki: 0.0145 mM for testosterone (wild-type, pH not specified in the publication, temperature not specified in the publication); 0.0145 mM for testosterone (pH 6.0, 37°C, wild-type enzyme)
KM: Henri-Michaelis-Menten steady-state kinetics of mutant enzyme P133R; 0.0013 mM for cortisone (mutant P133R, pH not specified in the publication, temperature not specified in the publication); 0.0013 mM for cortisone (pH 6.0, 37°C, mutant P133R); 0.0027 mM for testosterone (pH 6.0, 37°C, wild-type enzyme); 0.0027 mM for testosterone (wild-type, pH not specified in the publication, temperature not specified in the publication); 0.0127 mM for testosterone (mutant P133R, pH not specified in the publication, temperature not specified in the publication); 0.0127 mM for testosterone (pH 6.0, 37°C, mutant P133R); 0.0151 mM for cortisone (pH 6.0, 37°C, wild-type enzyme); 0.0151 mM for cortisone (wild-type, pH not specified in the publication, temperature not specified in the publication)
kcat: 0.01 s-1 for cortisone (mutant P133R, pH not specified in the publication, temperature not specified in the publication); 0.01 s-1 for cortisone (pH 6.0, 37°C, mutant P133R); 0.012 s-1 for testosterone (pH 6.0, 37°C, wild-type enzyme); 0.045 s-1 for testosterone (pH 6.0, 37°C, mutant P133R); 0.05 s-1 for testosterone (mutant P133R, pH not specified in the publication, temperature not specified in the publication); 0.12 s-1 for testosterone (wild-type, pH not specified in the publication, temperature not specified in the publication); 0.165 s-1 for cortisone (pH 6.0, 37°C, wild-type enzyme); 0.17 s-1 for cortisone (wild-type, pH not specified in the publication, temperature not specified in the publication)
kcat/KM: 3.5 mM-1 s-1 for testosterone (mutant P133R, pH not specified in the publication, temperature not specified in the publication); 3.54 mM-1 s-1 for testosterone (pH 6.0, 37°C, mutant P133R); 4.44 mM-1 s-1 for testosterone (pH 6.0, 37°C, wild-type enzyme); 7.69 mM-1 s-1 for cortisone (pH 6.0, 37°C, mutant P133R); 7.7 mM-1 s-1 for cortisone (mutant P133R, pH not specified in the publication, temperature not specified in the publication); 10.93 mM-1 s-1 for cortisone (pH 6.0, 37°C, wild-type enzyme); 11 mM-1 s-1 for cortisone (wild-type, pH not specified in the publication, temperature not specified in the publication); 43.8 mM-1 s-1 for testosterone (wild-type, pH not specified in the publication, temperature not specified in the publication)
Function: structure-function relationship, overview
Variants: G223E (naturally occuring mutation, identified in patients with functional bile acid deficiency, inactive mutant); L106F (mutant identified in patient with reduced enzymic activity); L106F (naturally occuring mutation, identified in patients with functional bile acid deficiency, almost inactive mutant); P133R (mutant identified in patient with reduced enzymic activity); P133R (mutant identified in patient with reduced enzymic activity. Mutant displays a highly reduced Km and Vmax reminiscent of uncompetitive kinetics with 4-cholesten-7alpha-ol-3-one as substrate. Mutant displays no change in cofactor affinity but is more thermolabile in the absence of NADPH); P133R (naturally occuring mutation, identified in patients with functional bile acid deficiency, AKR1D1-P133R activity is significantly reduced compared with wild-type enzyme); P198L (mutant identified in patient with reduced enzymic activity); P198L (naturally occuring mutation, identified in patients with functional bile acid deficiency, inactive mutant); R261C (mutant identified in patient with reduced enzymic activity); R261C (naturally occuring mutation, identified in patients with functional bile acid deficiency, almost inactive mutant)
Subunits: structure-function relationship, overview
pH optimum: 6 (assay at)
Temperature optimum: 37 °C (assay at)
Cloning: expression in Escherichia coli and HEK-293 cell; recombinant expression of AKR1D1 enzyme mutants in HEK-293 cells
Purification: recombinant AKR1D1 enzyme mutant P133R from HEK-293 cells, the other expressed mutants cannot be purified
Names used: AKR1D1; aldo-keto reductase 1D1

McNeilly, A.D.; Macfarlane, D.P.; OFlaherty, E.; Livingstone, D.E.; Mitic, T.; McConnell, K.M.; McKenzie, S.M.; Davies, E.; Reynolds, R.M.; Thiesson, H.C.; Skott, O.; Walker, B.R.; Andrew, R. Bile acids modulate glucocorticoid metabolism and the hypothalamic-pituitary-adrenal axis in obstructive jaundice (2010), J. Hepatol., 52, 705-711.
Organisms: Rattus norvegicus
Inhibitors (-): chenodeoxycholic acid (competitively inhibits 5beta-reductase)
Ki: 0.0092 mM for chenodeoxycholic acid (pH not specified in the publication, temperature not specified in the publication)
Expression: down-regulated (presence of chenodeoxycholic acid reduces transcript abundance in H4iiE cell and promoter activity in HepG2 cells)
Localisation: cytosol
Source tissue: liver
Application: medicine (role for bile acids in inhibiting hepatic glucocorticoid clearance, of sufficient magnitude to suppress hypothalamic-pituitary-adrenal axis activity. Elevated hepatic bile acids may account for adrenal insufficiency in liver disease)

Bauer, P.; Rudolph, K.; Mueller-Uri, F.; Kreis, W. Vein patterning 1-encoded progesterone 5beta-reductase: activity-guided improvement of catalytic efficiency (2012), Phytochemistry, 77, 53-59.
Organisms: Arabidopsis thaliana, Digitalis lanata
Protein: VEP1 (Q9STX2) [Arabidopsis thaliana]
Natural substrates and products: 2-cyclohexen-1-one + NADPH + H+ -> cyclohexanone + NADP+ [Digitalis lanata, Arabidopsis thaliana]; progesterone + NADPH + H+ -> 5beta-pregnane-3,20-dione + NADP+ [Digitalis lanata, Arabidopsis thaliana]
Cofactors: NADPH [Digitalis lanata, Arabidopsis thaliana]
KM: 0.063 mM for progesterone (pH 8.0, 40°C, recombinant mutant N205M) [Digitalis lanata]; 0.072 mM for progesterone (pH 8.0, 40°C, recombinant mutant Y156V) [Digitalis lanata]; 0.085 mM for progesterone (pH 8.0, 40°C, recombinant mutant N205A) [Digitalis lanata]; 0.09 mM for progesterone (pH 8.0, 40°C, recombinant mutant Y156V/N205M) [Digitalis lanata]; 0.116 mM for 2-cyclohexen-1-one (pH 8.0, 40°C, recombinant wild-type enzyme) [Arabidopsis thaliana]; 0.175 mM for 2-cyclohexen-1-one (pH 8.0, 40°C, recombinant mutant N205A) [Digitalis lanata]; 0.196 mM for 2-cyclohexen-1-one (pH 8.0, 40°C, recombinant mutant N205M) [Digitalis lanata]; 0.268 mM for progesterone (pH 8.0, 40°C, recombinant wild-type enzyme) [Arabidopsis thaliana]; 0.333 mM for 2-cyclohexen-1-one (pH 8.0, 40°C, recombinant wild-type enzyme) [Digitalis lanata]; 0.334 mM for 2-cyclohexen-1-one (pH 8.0, 40°C, recombinant mutant Y156V/N205M) [Digitalis lanata]; 0.362 mM for progesterone (pH 8.0, 40°C, recombinant wild-type enzyme) [Digitalis lanata]; 1.15 mM for 2-cyclohexen-1-one (pH 8.0, 40°C, recombinant mutant Y156V) [Digitalis lanata]
kcat: 0.0075 s-1 for progesterone (pH 8.0, 40°C, recombinant mutant Y156V) [Digitalis lanata]; 0.011 s-1 for progesterone (pH 8.0, 40°C, recombinant mutant Y156V/N205M) [Digitalis lanata]; 0.019 s-1 for progesterone (pH 8.0, 40°C, recombinant wild-type enzyme) [Digitalis lanata]; 0.03 s-1 for progesterone (pH 8.0, 40°C, recombinant mutant N205M) [Digitalis lanata]; 0.037 s-1 for progesterone (pH 8.0, 40°C, recombinant mutant N205A) [Digitalis lanata]; 0.17 s-1 for progesterone (pH 8.0, 40°C, recombinant wild-type enzyme) [Arabidopsis thaliana]; 0.4 s-1 for 2-cyclohexen-1-one (pH 8.0, 40°C, recombinant mutant Y156V/N205M) [Digitalis lanata]; 0.475 s-1 for 2-cyclohexen-1-one (pH 8.0, 40°C, recombinant mutant N205M) [Digitalis lanata]; 0.49 s-1 for 2-cyclohexen-1-one (pH 8.0, 40°C, recombinant wild-type enzyme) [Digitalis lanata]; 0.68 s-1 for 2-cyclohexen-1-one (pH 8.0, 40°C, recombinant mutant Y156V) [Digitalis lanata]; 1.1 s-1 for 2-cyclohexen-1-one (pH 8.0, 40°C, recombinant mutant N205A) [Digitalis lanata]; 1.11 s-1 for 2-cyclohexen-1-one (pH 8.0, 40°C, recombinant wild-type enzyme) [Arabidopsis thaliana]
kcat/KM: 0.052 mM-1 s-1 for progesterone (pH 8.0, 40°C, recombinant wild-type enzyme) [Digitalis lanata]; 0.105 mM-1 s-1 for progesterone (pH 8.0, 40°C, recombinant mutant Y156V) [Digitalis lanata]; 0.122 mM-1 s-1 for progesterone (pH 8.0, 40°C, recombinant mutant Y156V/N205M) [Digitalis lanata]; 0.432 mM-1 s-1 for progesterone (pH 8.0, 40°C, recombinant mutant N205A) [Digitalis lanata]; 0.473 mM-1 s-1 for progesterone (pH 8.0, 40°C, recombinant mutant N205M) [Digitalis lanata]; 0.588 mM-1 s-1 for 2-cyclohexen-1-one (pH 8.0, 40°C, recombinant mutant Y156V) [Digitalis lanata]; 0.628 mM-1 s-1 for progesterone (pH 8.0, 40°C, recombinant wild-type enzyme) [Arabidopsis thaliana]; 1.19 mM-1 s-1 for 2-cyclohexen-1-one (pH 8.0, 40°C, recombinant mutant Y156V/N205M) [Digitalis lanata]; 1.464 mM-1 s-1 for 2-cyclohexen-1-one (pH 8.0, 40°C, recombinant wild-type enzyme) [Digitalis lanata]; 2.425 mM-1 s-1 for 2-cyclohexen-1-one (pH 8.0, 40°C, recombinant mutant N205M) [Digitalis lanata]; 6.266 mM-1 s-1 for 2-cyclohexen-1-one (pH 8.0, 40°C, recombinant mutant N205A) [Digitalis lanata]; 9.607 mM-1 s-1 for 2-cyclohexen-1-one (pH 8.0, 40°C, recombinant wild-type enzyme) [Arabidopsis thaliana]
Function: evolution (the enzyme belongs to the aldoketo reductase (AKR) family, sequence comparisons, overview) [Digitalis lanata, Arabidopsis thaliana]; residues Tyr156, Asp205, and Ser248 are responsible for the low catalytic efficiency of the enzyme, substrate binding pocket structure, overview [Digitalis lanata]; the enzyme shows high catalytic efficiency [Arabidopsis thaliana]
Variants: C352G (site-directed mutagenesis, mutation at the substrate binding site, the mutant shows reduced activity compared to the wild-type enzyme) [Digitalis lanata]; D181T/L182Q (site-directed mutagenesis, mutation at motif V, the mutant shows reduced activity compared to the wild-type enzyme) [Digitalis lanata]; F353M (site-directed mutagenesis, mutation at the substrate binding site, the mutant shows similar activity as the wild-type enzyme) [Digitalis lanata]; F353P (site-directed mutagenesis, mutation at the substrate binding site, the mutant shows similar activity as the wild-type enzyme) [Digitalis lanata]; G204N (site-directed mutagenesis, mutation at motif IV, the mutant shows reduced activity compared to the wild-type enzyme) [Digitalis lanata]; L182Q (site-directed mutagenesis, mutation at motif V, the mutant shows similar activity as the wild-type enzyme) [Digitalis lanata]; M150L (site-directed mutagenesis, mutation at motif IV, the mutant shows similar activity as the wild-type enzyme) [Digitalis lanata]; N205A (site-directed mutagenesis, mutation at the substrate binding site, the mutant shows increased activity compared to the wild-type enzyme) [Digitalis lanata]; N205M (site-directed mutagenesis, mutation at the substrate binding site, the mutant shows increased activity compared to the wild-type enzyme) [Digitalis lanata]; N205M/Y156V (site-directed mutagenesis, double mutation at the substrate binding site, the mutant shows increased activity compared to the wild-type enzyme) [Digitalis lanata]; R146T (site-directed mutagenesis, mutation at motif IV, the mutant shows similar activity as the wild-type enzyme) [Digitalis lanata]; S248M (site-directed mutagenesis, mutation near the substrate binding site, inactive mutant) [Digitalis lanata]; T65P (site-directed mutagenesis, mutation at near motif II, the mutant shows similar activity as the wild-type enzyme) [Digitalis lanata]; Y156V (site-directed mutagenesis, mutation at the substrate binding site, the mutant shows increased activity compared to the wild-type enzyme) [Digitalis lanata]; Y302F (site-directed mutagenesis, mutation at motif IV, the mutant shows similar activity as the wild-type enzyme) [Digitalis lanata]
pH optimum: 8 (assay at) [Digitalis lanata, Arabidopsis thaliana]
Temperature optimum: 40 °C (assay at) [Digitalis lanata, Arabidopsis thaliana]
Crystal structure: recombinant wild-type and mutant enzymes from Escherichia coli strain M15 by nickel affinity chromatography [Digitalis lanata]
Cloning: DNA and amino acid sequence determination and analysis, sequence comparisons, expression of wild-type and mutant enzymes in Escherichia coli strain M15 [Digitalis lanata, Arabidopsis thaliana]
Purification: recombinant wild-type and mutant enzymes from Escherichia coli strain M15 by nickel affinity chromatography [Arabidopsis thaliana]
Names used: P5betaR [Digitalis lanata, Arabidopsis thaliana]; progesterone 5beta-reductase [Digitalis lanata, Arabidopsis thaliana]

Chen, M.; Drury, J.E.; Penning, T.M. Substrate specificity and inhibitor analyses of human steroid 5beta-reductase (AKR1D1) (2011), Steroids, 76, 484-490.
Organisms: Homo sapiens
Substrates and products: 1,4-androstadien-17beta-ol-3-one + NADPH + H+ -> ?; 4-androstene-3,17-dione + NADPH + H+ -> ?; 4-cholesten-7alpha-ol-3-one + NADPH + H+ -> ?; 4-estren-17beta-ol-3-one + NADPH + H+ -> ?; aldosterone + NADPH + H+ -> ?; cholestenone + NADPH + H+ -> ?; corticosterone + NADPH + H+ -> ?; cortisol + NADPH + H+ -> ?; cortisone + NADPH + H+ -> ?; epitestosterone + NADPH + H+ -> ?; substrate specificity of homogeneous human recombinant AKR1D1 using C18, C19, C21, and C27 DELTA4-ketosteroids, AKR1D1 proficiently reduces all the steroids tested at physiological pH, overview; testosterone + NADPH + H+ -> ?
Cofactors: NADPH
Inhibitors (-): 4-benzoylbenzoic acid; chenodeoxycholic acid; indomethacin; Mefenamic acid; substrate inhibition is observed with C18 to C21 steroids provided that the C11 position is unsubstituted; Ursodeoxycholic acid
KM: 0.0003 mM for cholestenone (pH 6.0, 37°C); 0.0008 mM for 4-cholesten-7alpha-ol-3-one (pH 6.0, 37°C); 0.0009 mM for 4-androstene-3,17-dione (pH 6.0, 37°C); 0.0022 mM for corticosterone (pH 6.0, 37°C); 0.0025 mM for aldosterone (pH 6.0, 37°C); 0.0027 mM for testosterone (pH 6.0, 37°C); 0.0029 mM for Epitestosterone (pH 6.0, 37°C); 0.003 mM for 4-estren-17beta-ol-3-one (pH 6.0, 37°C); 0.0032 mM for 1,4-androstadien-17beta-ol-3-one (pH 6.0, 37°C); 0.0131 mM for cortisol (pH 6.0, 37°C); 0.0151 mM for cortisone (pH 6.0, 37°C)
kcat: 0.01 s-1 for cholestenone (pH 6.0, 37°C); 0.032 s-1 for corticosterone (pH 6.0, 37°C); 0.033 s-1 for 4-cholesten-7alpha-ol-3-one (pH 6.0, 37°C); 0.035 s-1 for 1,4-androstadien-17beta-ol-3-one (pH 6.0, 37°C); 0.045 s-1 for cortisol (pH 6.0, 37°C); 0.045 s-1 for 4-estren-17beta-ol-3-one (pH 6.0, 37°C); 0.1 s-1 for 4-androstene-3,17-dione (pH 6.0, 37°C); 0.1 s-1 for Epitestosterone (pH 6.0, 37°C); 0.14 s-1 for testosterone (pH 6.0, 37°C); 0.15 s-1 for aldosterone (pH 6.0, 37°C); 0.195 s-1 for cortisone (pH 6.0, 37°C)
kcat/KM: 2.77 mM-1 s-1 for 4-androstene-3,17-dione (pH 6.0, 37°C); 3.44 mM-1 s-1 for cortisol (pH 6.0, 37°C); 10.94 mM-1 s-1 for 1,4-androstadien-17beta-ol-3-one (pH 6.0, 37°C); 12.91 mM-1 s-1 for cortisone (pH 6.0, 37°C); 14.54 mM-1 s-1 for corticosterone (pH 6.0, 37°C); 15 mM-1 s-1 for 4-estren-17beta-ol-3-one (pH 6.0, 37°C); 33.33 mM-1 s-1 for cholestenone (pH 6.0, 37°C); 34.48 mM-1 s-1 for Epitestosterone (pH 6.0, 37°C); 41.25 mM-1 s-1 for 4-cholesten-7alpha-ol-3-one (pH 6.0, 37°C); 51.85 mM-1 s-1 for testosterone (pH 6.0, 37°C); 60 mM-1 s-1 for aldosterone (pH 6.0, 37°C)
Function: existence of a small alternative substrate binding pocket, structure-activity relationship, overview; physiological function (human steroid 5beta-reductase, i.e. aldo-keto reductase 1D1, catalyzes the stereospecific NADPH-dependent reduction of the C4-C5 double bond of DELTA4-ketosteroids to yield an A/B cis-ring junction. This cis configuration is crucial for bile acid biosynthesis and plays important roles in steroid metabolism. AKR1D1 is the only enzyme necessary for all the 5-steroid metabolites present in humans)
pH optimum: 6
Temperature optimum: 37 °C (assay at)
Names used: AKR1D1; aldo-keto reductase 1D1; steroid 5beta-reductase

Chen, M.; Wangtrakuldee, P.; Zang, T.; Duan, L.; Gathercole, L.L.; Tomlinson, J.W.; Penning, T.M. Human and murine steroid 5beta-reductases (AKR1D1 and AKR1D4) insights into the role of the catalytic glutamic acid (2019), Chem. Biol. Interact., 305, 163-170 .
Organisms: Mus musculus
Protein: Akr1d1 (Q8VCX1)
Substrates and products: 4-androstene-3,17-dione + NADPH + H+ -> 5beta-androstan-3,15-dione + 3alpha-hydroxy-5beta-androstan-17-one + NADP+; cortisol + NADPH + H+ -> 11beta,17,21-trihydroxy-5beta-pregnane-3,20-dione + NADP+; progesterone + NADPH + H+ -> 5beta-pregnane-3,20-dione + NADP+
KM: 0.0057 mM for 4-androstene-3,17-dione (isoform AKR1D4L, pH 7, 37°C); 0.0071 mM for cortisol (isoform AKR1D4L, pH 7, 37°C); 0.008 mM for 4-androstene-3,17-dione (isoform AKR1D4S, pH 7, 37°C); 0.0114 mM for cortisol (isoform AKR1D4S, pH 7, 37°C)
kcat: 0.05 s-1 for 4-androstene-3,17-dione (isoform AKR1D4L, pH 7, 37°C); 0.08 s-1 for cortisol (isoform AKR1D4L, pH 7, 37°C); 0.09 s-1 for 4-androstene-3,17-dione (isoform AKR1D4S, pH 7, 37°C); 0.13 s-1 for cortisol (isoform AKR1D4S, pH 7, 37°C)
kcat/KM: 0.93 mM-1 s-1 for 4-androstene-3,17-dione (isoform AKR1D4L, pH 7, 37°C); 1 mM-1 s-1 for 4-androstene-3,17-dione (isoform AKR1D4S, pH 7, 37°C); 10.5 mM-1 s-1 for cortisol (isoform AKR1D4S, pH 7, 37°C); 13 mM-1 s-1 for cortisol (isoform AKR1D4L, pH 7, 37°C)
Source tissue: liver (expression of total AKR1D4 transcripts is 100fold higher in liver versus testis); testis (expression of total AKR1D4 transcripts is 100fold higher in liver versus testis)
Subunits: there exists a long-form, with an 18 amino-acid extension at the N-terminus (AKR1D4L) and a short-form (AKR1D4S)
Cloning: expression in Escherichia coli
Purification: recombinant protein
Names used: AKR1D1; AKR1D4

Li, Y.; Pan, H.; Chang, Y.; Dong, N.; Zou, L.; Liang, P.; Tian, W.; Chang, Z. Identification of key sites determining the cofactor specificity and improvement of catalytic activity of a steroid 5beta-reductase from Capsella rubella (2020), Enzyme Microb. Technol., 134, 109483 .
Organisms: Capsella rubella
Protein: CARUB_v10005016mg (R0F4W3)
Substrates and products: (20S)-21-hydroxy-20-methylpregn-4-en-3-one + NADPH + H+ -> ? + NADP+; 2-cyclohexen-1-one + NADPH + H+ -> ? + NADP+; 4-androstene-3,17-dione + NADPH + H+ -> 5beta-androstan-3,17-dione + NADP+; ethyl acrylate + NADPH + H+ -> ? + NADP+; progesterone + NADPH + H+ -> 5beta-pregnane-3,20-dione + NADP+; testosterone + NADPH + H+ -> (5beta,17beta)-17-hydroxyandrostan-3-one + NADP+
Cofactors: NADPH (wild-type is strictly dependen on NADPH)
KM: 0.358 mM for 2-cyclohexen-1-one (mutant R63K/R64H, cofactor NADPH, pH 6, 40°C); 0.443 mM for 2-cyclohexen-1-one (wild-type, cofactor NADPH, pH 6, 40°C); 0.541 mM for 2-cyclohexen-1-one (mutant R63K/R64H, cofactor NADH, pH 6, 40°C)
kcat: 0.23 s-1 for 2-cyclohexen-1-one (wild-type, cofactor NADPH, pH 6, 40°C); 0.28 s-1 for 2-cyclohexen-1-one (mutant R63K/R64H, cofactor NADPH, pH 6, 40°C); 0.81 s-1 for 2-cyclohexen-1-one (mutant R63K/R64H, cofactor NADH, pH 6, 40°C)
kcat/KM: 0.52 mM-1 s-1 for 2-cyclohexen-1-one (wild-type, cofactor NADPH, pH 6, 40°C); 0.611 mM-1 s-1 for 2-cyclohexen-1-one (mutant R63K/R64H, cofactor NADPH, pH 6, 40°C); 1.5 mM-1 s-1 for 2-cyclohexen-1-one (mutant R63K/R64H, cofactor NADH, pH 6, 40°C)
Variants: R63K (mutant is able to use NADH as cofactor); R63K/R64H (increases enzymatic activity by 13.8fold with NADH as cofactor); R64G (mutant exhibits significantly improved activity with NADH); R64H (mutant exhibits significantly improved activity with NADH); R64S (mutant exhibits significantly improved activity with NADH); R64T (mutant exhibits significantly improved activity with NADH)
Crystal structure: homology modeling of structure
Cloning: expression in Escherichia coli
Names used: CARUB_v10005016mg; St5betaR1

Zhang, Y.; Li, X.; Xu, D.; Wu, M.; Dai, Y.; Xia, M.; Wang, D. Cloning and characterization of steroid 5beta-reductase from the venom gland of Bufo bufo gargarizans (2021), Int. J. Biol. Macromol., 175, 67-78 .
Organisms: Bufo gargarizans
Substrates and products: progesterone + NADPH + H+ -> 5beta-pregnane-3,20-dione + NADP+ (no substrate inhibition observed)
KM: 0.0063 mM for progesterone (wild-type, pH 7.4, 37°C); 0.0105 mM for progesterone (mutant Y132G, pH 7.4, 37°C)
kcat: 0.00197 s-1 for progesterone (wild-type, pH 7.4, 37°C); 0.00348 s-1 for progesterone (mutant Y132G, pH 7.4, 37°C)
kcat/KM: 0.313 mM-1 s-1 for progesterone (wild-type, pH 7.4, 37°C); 0.35 mM-1 s-1 for progesterone (mutant Y132G, pH 7.4, 37°C)
Source tissue: parotid gland
Variants: Y132G (10% increase in catalytic efficiency); Y132G/V309K (loss of activity); Y132G/V309W (loss of activity)
Subunits: x * 37260, calculated from sequence, x * 90200, recombinant pCold-TF fusion tag tagged protein
pI: 6.2 (calculated from sequence)
Cloning: expression in Escherichia coli
Names used: SRD5beta

Appanna, N.; Gibson, H.; Gangitano, E.; Dempster, N.J.; Morris, K.; George, S.; Arvaniti, A.; Gathercole, L.L.; Keevil, B.; Penning, T.M.; Storbeck, K.H.; Tomlinson, J.W.; Nikolaou, N. Differential activity and expression of human 5beta-reductase (AKR1D1) splice variants (2021), J. Mol. Endocrinol., 66, 181-194 .
Organisms: Homo sapiens
Protein: AKR1D1 (P51857)
Substrates and products: dexamethasone + NADPH + H+ -> ? + NADP+ (substrate of splice variant AKR1D1-002); splice variant AKR1D1-002 efficiently metabolizes glucocorticoids and androgens and decreases receptor activation. Variants AKR1D1-001 and AKR1D1-006 poorly metabolize dexamethasone, but do not metabolize cortisol, prednisolone, testosterone or androstenedione; prednisolone + NADPH + H+ -> ? + NADP+ (substrate of splice variant AKR1D1-002); testosterone + NADPH + H+ -> (5beta,17beta)-17-hydroxyandrostan-3-one + NADP+ (substrate of splice variant AKR1D1-002)
Expression: up-regulated (treatment of cells with proteasomal inhibitor, MG-132 increases expression of splice variants AKR1D1-001 and AKR1D1-006)
Source tissue: liver (splice variants AKR1D1-002 and AKR1D1-001 are expressed in liver); testis (only splice variant AKR1D1-006 is expressed in testis)
Cloning: expression of splice variant AKR1D1 in HEK-293 cell

Valanejad, L.; Nadolny, C.; Shiffka, S.; Chen, Y.; You, S.; Deng, R. Differential feedback regulation of Delta4-3-oxosteroid 5beta-reductase expression by bile acids (2017), PLoS ONE, 12, e0170960 .
Organisms: Homo sapiens, Mus musculus
Protein: AKR1D1 (P51857) [Homo sapiens]; Akr1d1 (Q8VCX1) [Mus musculus]
Expression: down-regulated (chenodeoxycholic acid markedly represses AKR1D1 expression in vitro in human hepatoma Hep-G2 cells, regulation occurs through the mitogen-activated protein kinases/c-Jun Nterminal kinases (MAPK/JNK) signaling pathway) [Homo sapiens]; down-regulated (chenodeoxycholic acid markedly represses AKR1D1 expression, regulation occurs through the mitogen-activated protein kinases/c-Jun Nterminal kinases (MAPK/JNK) signaling pathway) [Mus musculus]; up-regulated (cholic acid significantly upregulates AKR1D1 expression in HepG2 cells, regulation occurs through the mitogen-activated protein kinases/c-Jun Nterminal kinases (MAPK/JNK) signaling pathway) [Homo sapiens]; up-regulated (cholic acid significantly upregulates AKR1D1 expression, regulation occurs through the mitogen-activated protein kinases/c-Jun Nterminal kinases (MAPK/JNK) signaling pathway) [Mus musculus]
Source tissue: Hep-G2 cell [Homo sapiens]
Names used: AKR1D1 [Homo sapiens, Mus musculus]